EC 3.5.5.1: nitrilase

Reaction catalysed:
- a nitrile + 2 H2O = a carboxylate + NH4(+)
Comments:
- Acts on a wide range of aromatic nitriles including (indol-3-yl)acetonitrile, and also on some aliphatic nitriles, and on the corresponding acid amides (cf. EC 4.2.1.84).
Class: Hydrolases (EC 3.-.-.-) > Acting on carbon-nitrogen bonds, other than peptide bonds (EC 3.5.-.-) > In nitriles (EC 3.5.5.-)
Rhea reactions: a nitrile + 2 H2O = a carboxylate + NH4(+) (RHEA:21724); (indol-3-yl)acetonitrile + 2 H2O = (indol-3-yl)acetate + NH4(+) (RHEA:45776); phenylpropanonitrile + 2 H2O = 3-phenylpropanoate + NH4(+) (RHEA:45784)

Swiss-Prot proteins (34 in 27 organisms):
- Acinetobacter sp. (strain AK226): P33036
- Alcaligenes faecalis: P20960
- Arabidopsis thaliana (Mouse-ear cress): NIT1 (P32961), NIT2 (P32962), NIT3 (P46010), NIT4 (P46011)
- Aspergillus kawachii (strain NBRC 4308) (White koji mold) (Aspergillus awamori var. kawachi): nit1 (G7XTA8), nit2 (G7X8S6)
- Aspergillus niger (strain ATCC MYA-4892 / CBS 513.88 / FGSC A1513): An16g00550 (A2R6M7), An18g01740 (A2RA31)
- Aspergillus oryzae (strain ATCC 42149 / RIB 40) (Yellow koji mold): AO090020000385 (Q2U4D6)
- Auricularia subglabra (strain TFB-10046 / SS5) (White-rot fungus) (Auricularia delicata (strain TFB10046)): nit (A0A0P1DJE3)
- Bacillus sp. (strain OxB-1): nit (P82605)
- Bradyrhizobium diazoefficiens (strain JCM 10833 / BCRC 13528 / IAM 13628 / NBRC 14792 / USDA 110): bll6402 (Q89GE3)
- Fusarium vanettenii (strain ATCC MYA-4622 / CBS 123669 / FGSC 9596 / NRRL 45880 / 77-13-4) (Fusarium solani subsp. pisi): NECHADRAFT_80653 (C7YS90)
- Gibberella moniliformis (Maize ear and stalk rot fungus) (Fusarium verticillioides): Q19A54
- Hypocrea virens (strain Gv29-8 / FGSC 10586) (Gliocladium virens) (Trichoderma virens): TRIVIDRAFT_77162 (G9N4E3)
- Klebsiella pneumoniae subsp. ozaenae: bxn (P10045)
- Macrophomina phaseolina (strain MS6) (Charcoal rot fungus): MPH_08355 (K2QXC4)
- Meyerozyma guilliermondii (strain ATCC 6260 / CBS 566 / DSM 6381 / JCM 1539 / NBRC 10279 / NRRL Y-324) (Yeast) (Candida guilliermondii): PGUG_04845 (A5DNJ4)
- Neurospora crassa (strain ATCC 24698 / 74-OR23-1A / CBS 708.71 / DSM 1257 / FGSC 987): B23G1.100 (V5IPE4)
- Nicotiana tabacum (Common tobacco): NIT4A (Q42965), NIT4B (Q42966)
- Oryza sativa subsp. japonica (Rice): NIT4 (Q6H849)
- Paraburkholderia phymatum (strain DSM 17167 / CIP 108236 / LMG 21445 / STM815) (Burkholderia phymatum): Bphy_4561 (B2JQY2)
- Penicillium rubens (strain ATCC 28089 / DSM 1075 / NRRL 1951 / Wisconsin 54-1255) (Penicillium chrysogenum): Pc22g19330ma2m (B6HVR6)
- Pseudomonas syringae pv. syringae (strain B728a): Psyr_0007 (Q500U1)
- Pyrococcus abyssi (strain GE5 / Orsay): PYRAB13990 (Q9UYV8)
- Sinorhizobium fredii (strain HH103): nit (G9AIU0)
- Talaromyces marneffei (strain ATCC 18224 / CBS 334.59 / QM 7333) (Penicillium marneffei): PMAA_032480 (B6Q5I3)
- Trametes versicolor (strain FP-101664) (White-rot fungus) (Coriolus versicolor): nit (P9WEU6)
- Trichophyton mentagrophytes (strain ATCC MYA-4681 / CBS 112371) (Arthroderma benhamiae): ARB_02388 (D4B1Q8)
- Unknown prokaryotic organism: BD5070 (Q6RWK4), BD5308 (Q6RWG0)
